Automatic matches of the figure's words to Homo sapiens gene names (unchecked): CD14, MYD88, IRF5, IRF3, TLR4, TIRAP

Caption: TLR4 Signaling Pathway. LPS-induced activation of TLR4 is mediated by CD14. CD14 delivers LPS to TLR4/MD-2 complex and downstream signaling is divided into MyD88-dependent and independent signaling. MyD88-dependent signaling results in the rapid activation of NF-κB and the induction of pro-inflammatory cytokines, while MyD88-independent signaling results in late activation of NF-κB and induction of type I interferons.
Paper: Topographical changes in extracellular matrix: Activation of TLR4 signaling and solid tumor progression. Rhiannon M. Kelsh, et al. Trends Cancer Res. ;9:1-13. PMC3952558, Figure 2
Pathway figure: TLR4 Signaling Pathway
